Reactions with no subsystem in Corynebacterium striatum (part 7 of 7)
Subsystem of iCstr1116FB23 (BioModels MODEL2304270004), a genome-scale metabolic model of Corynebacterium striatum. It holds 1079 reactions and 422 genes.

919. Acylglycerol lipase  extracellular hexadecanoate
   1 Acyl sn glycerol hexadecanoate + H2O => Glycerol + H+ + Hexadecanoate (n-C16:0)  (default)
   Genes: I6I73_07260

920. Hexadecanoate transport via facilitated irreversible diffusion (extracellular to periplasm)
   Hexadecanoate (n-C16:0) (hdca_e) => Hexadecanoate (n-C16:0) (hdca_p)  (default)
   Rhea 45256, 45257; MetaNetX MNXR99101

921. Fatty-acid-CoA ligase (hexadecanoate transport via vectoral Co-A coupling)
   ATP + CoA + H+ + Hexadecanoate (n-C16:0) => AMP + H+ + Palmitoyl-CoA (n-C16:0CoA) + Diphosphate  (default)
   Genes: I6I73_06180 or I6I73_06195
   Rhea 51716, 51717; MetaNetX MNXR99155

922. Triacylglycerol lipase  extracellular octadecanoate
   H2O + Triacylglycerol octadecanoate => 1,2-Diacyl-sn-glycerol (dioctadecanoyl, n-C18:0) + H+ + Octadecanoate (n-C18:0)  (default)
   Genes: I6I73_07260

923. Diacyl sn glycerol lipase  extracellular octadecanoate
   1,2-Diacyl-sn-glycerol (dioctadecanoyl, n-C18:0) + H2O => 1 Acyl sn glycerol octadecanoate + H+ + Octadecanoate (n-C18:0)  (default)
   Genes: I6I73_07260

924. Acylglycerol lipase  extracellular octadecanoate
   1 Acyl sn glycerol octadecanoate + H2O => Glycerol + H+ + Octadecanoate (n-C18:0)  (default)
   Genes: I6I73_07260

925. Triacylglycerol lipase  extracellular nC181d9
   H2O + Triacylglycerol nC181d9 => 1 2 Diacyl sn glycerol nC181d9 + H+ + Octadecenoate (n-C18:1)  (default)
   Genes: I6I73_07260

926. Diacyl sn glycerol lipase  extracellular nC181d9
   1 2 Diacyl sn glycerol nC181d9 + H2O => 1 Acyl sn glycerol nC181d9 + H+ + Octadecenoate (n-C18:1)  (default)
   Genes: I6I73_07260

927. Acylglycerol lipase  extracellular nC181d9
   1 Acyl sn glycerol nC181d9 + H2O => Glycerol + H+ + Octadecenoate (n-C18:1)  (default)
   Genes: I6I73_07260

928. Triacylglycerol lipase  extracellular nC181d9d12
   H2O + Triacylglycerol nC182d9d12 => 1 2 Diacyl sn glycerol nC182d9d12 + H+ + Linoleic acid (all cis C18:2) n-6  (default)
   Genes: I6I73_07260

929. Diacyl sn glycerol lipase  extracellular nC181d9d12
   1 2 Diacyl sn glycerol nC182d9d12 + H2O => 1 Acyl sn glycerol nC182d9d12 + H+ + Linoleic acid (all cis C18:2) n-6  (default)
   Genes: I6I73_07260

930. Acylglycerol lipase  extracellular nC181d9d12
   1 Acyl sn glycerol nC182d9d12 + H2O => Glycerol + H+ + Linoleic acid (all cis C18:2) n-6  (default)
   Genes: I6I73_07260

931. D-tartrate transport via proton symport (3 H) (periplasm)
   3 H+ (h_p) + D-tartrate (tartr__D_p) => 3 H+ (h_c) + D-tartrate (tartr__D_c)  (default)
   Genes: I6I73_01160
   MetaNetX MNXR104725

932. Taurine transport via ABC system, EC 3.6.3.36
   ATP + H2O + Taurine => ADP + H+ + Phosphate + Taurine  (default)
   Genes: I6I73_08425
   Rhea 14613; MetaNetX MNXR104732

933. FMNH2 dependent monooxygenase
   Reduced FMN + O2 + Taurine + H+ => Aminoacetaldehyde + FMN C17H19N4O9P + H2O + Sulfite  (default)
   MetaNetX MNXR99498

934. Thiocyanate transport via diffusion (extracellular to periplasm)
   Thiocyanate (tcynt_e) <=> Thiocyanate (tcynt_p)  (default)
   MetaNetX MNXR104749

935. Thiocyanate transport via diffusion  periplasm to periplasm
   Thiocyanate (tcynt_p) <=> Thiocyanate (tcynt_c)  (default)
   Genes: none (spontaneous)

936. Thiamine transport via ABC system
   ATP + H2O + Thiamin => ADP + H+ + Phosphate + Thiamin  (default)
   Genes: I6I73_05760 and I6I73_05765
   Rhea 29811, 29812; MetaNetX MNXR104827, MNXR138862

937. L-allo-Threonine Aldolase
   L-Allo-threonine => Acetaldehyde + Glycine  (default)

938. L-threonine transport via ABC system
   ATP + H2O + L-Threonine => ADP + H+ + Phosphate + L-Threonine  (default)
   Genes: I6I73_00480 or I6I73_00890 or I6I73_00885
   MetaNetX MNXR104849

939. L threonine reversible transport via proton symport
   H+ (h_e) + L-Threonine (thr__L_e) => H+ (h_c) + L-Threonine (thr__L_c)  (default)
   Genes: I6I73_09665
   Rhea 28883, 28884; MetaNetX MNXR104850

940. Thymidine kinase GTPThymidine
   GTP + Thymidine => DTMP + GDP + H+  (default)

941. Trehalose  transport via ABC system
   ATP + H2O + Trehalose => ADP + H+ + Phosphate + Trehalose  (default)
   Genes: I6I73_04725 and I6I73_04720
   MetaNetX MNXR104930

942. Trehalose transport via PEP:Pyr PTS, EC 2.7.1.69
   Phosphoenolpyruvate + Trehalose => Pyruvate + Alpha,alpha'-Trehalose 6-phosphate  (default)
   Genes: (I6I73_00165 and I6I73_00180) or (I6I73_00165 and I6I73_00180 and I6I73_05605)
   MetaNetX MNXR104931

943. TRPabc
   ATP + H2O + L-Tryptophan => ADP + H+ + Phosphate + L-Tryptophan  (default)
   Genes: I6I73_00480 or I6I73_00890 or I6I73_00885

944. Thiosulfate permease
   H+ (h_e) + Thiosulfate (tsul_e) => H+ (h_c) + Thiosulfate (tsul_c)  (default)
   Genes: I6I73_02890

945. Thiosulfate transport via ABC system, EC 3.6.3.25
   ATP + H2O + Thiosulfate => ADP + H+ + Phosphate + Thiosulfate  (default)
   Genes: I6I73_08425
   Rhea 29871; MetaNetX MNXR104964

946. TYRabc
   ATP + H2O + L-Tyrosine => ADP + H+ + Phosphate + L-Tyrosine  (default)
   Genes: I6I73_00480 or I6I73_00890 or I6I73_00885

947. L-tyrosine transport via diffusion (extracellular to periplasm)
   L-Tyrosine (tyr__L_e) <=> L-Tyrosine (tyr__L_p)  (default)
   MetaNetX MNXR105002

948. L-tyrosine reversible transport via proton symport (periplasm)
   H+ (h_p) + L-Tyrosine (tyr__L_p) => H+ (h_c) + L-Tyrosine (tyr__L_c)  (default)
   Genes: I6I73_04365
   Rhea 28875, 28876; MetaNetX MNXR105003

949. UDP-N-acetylmuramoyl-L-alanyl-D-glutamyl-meso-2,6-diaminopimelate synthetase, EC 6.3.2.13
   Meso-2,6-Diaminoheptanedioate + ATP + UDP-N-acetylmuramoyl-L-alanyl-D-glutamate => ADP + H+ + Phosphate + UDP-N-acetylmuramoyl-L-alanyl-D-gamma-glutamyl-meso-2,6-diaminopimelate  (default)
   Genes: I6I73_11610
   MetaNetX MNXR105013

950. Uracil transport in via proton symport
   H+ (h_e) + Uracil (ura_e) => H+ (h_c) + Uracil (ura_c)  (default)
   Genes: I6I73_00160
   Rhea 29239, 29240; MetaNetX MNXR105148

951. Uracil transport via diffusion (extracellular to periplasm)
   Uracil (ura_e) <=> Uracil (ura_p)  (default)
   Rhea 27318, 27319; MetaNetX MNXR105147

952. Uracil transport in via proton symport (periplasm)
   H+ (h_p) + Uracil (ura_p) => H+ (h_c) + Uracil (ura_c)  (default)
   Genes: I6I73_00160
   Rhea 29239, 29240; MetaNetX MNXR105148

953. Urea transport via facilitate diffusion
   Urea (urea_e) <=> Urea (urea_c)  (default)
   Rhea 32799, 32800; MetaNetX MNXR105156

954. L-valine transport via ABC system
   ATP + H2O + L-Valine => ADP + H+ + Phosphate + L-Valine  (default)
   Genes: I6I73_00480 or I6I73_00890 or I6I73_00885
   Rhea 29803; MetaNetX MNXR105187

955. L valine reversible transport via proton symport
   H+ (h_e) + L-Valine (val__L_e) => H+ (h_c) + L-Valine (val__L_c)  (default)
   Genes: I6I73_07960 or I6I73_04355 or I6I73_10940 or (I6I73_07960 and I6I73_07955)
   MetaNetX MNXR105188

956. L-valine transport via diffusion (extracellular to periplasm)
   L-Valine (val__L_e) <=> L-Valine (val__L_p)  (default)
   Rhea 29703, 29704; MetaNetX MNXR105190

957. L-valine transport via ABC system (periplasm)
   ATP + H2O + L-Valine => ADP + H+ + Phosphate + L-Valine  (default)
   Genes: I6I73_00480 or I6I73_00105
   Rhea 29803; MetaNetX MNXR105187

958. Xanthosine transport in via proton symport
   H+ (h_e) + Xanthosine (xtsn_e) => H+ (h_c) + Xanthosine (xtsn_c)  (default)
   Rhea 28939, 28940; MetaNetX MNXR105246

959. D-xylose transport via ABC system
   ATP + H2O + D-Xylose => ADP + H+ + Phosphate + D-Xylose  (default)
   Genes: I6I73_10175
   Rhea 29899; MetaNetX MNXR105268

960. D xylose reversible transport
   D-Xylose (xyl__D_e) <=> D-Xylose (xyl__D_c)  (default)
   MetaNetX MNXR105270

961. Zinc transport via ABC system, EC 3.6.3.5
   ATP + H2O + Zinc => ADP + H+ + Phosphate + Zinc  (default)
   Genes: I6I73_08555 or I6I73_10495 or I6I73_01980 or I6I73_06065
   Rhea 29795, 29796; MetaNetX MNXR105281

962. Isoleucine biosynthesi step i
   2-Oxobutanoate + Hydroxy ethyl Thiamin diphosphate => (S)-2-Aceto-2-hydroxybutanoate + Thiamine diphosphate + 2 H+  (default)
   Genes: I6I73_04325
   MetaNetX MNXR105294

963. Cation Diffusion Facilitator (Cdf) Tcdb:2.A.4.2.3
   Zinc (zn2_e) => Zinc (zn2_c)  (default)
   Genes: I6I73_02850

964. 1,2 diacylglycerol transport via flipping (periplasm to cytoplasm, n-C16:1)
   1,2-Diacyl-sn-glycerol (dihexadec-9-enoyl, n-C16:1) (12dgr161_p) => 1,2-Diacyl-sn-glycerol (dihexadec-9-enoyl, n-C16:1) (12dgr161_c)  (default)
   MetaNetX MNXR94679

965. Diacylglycerol kinase (n-C16:1)
   1,2-Diacyl-sn-glycerol (dihexadec-9-enoyl, n-C16:1) + ATP => ADP + 1,2-dihexadec-9-enoyl-sn-glycerol 3-phosphate  (default)
   MetaNetX MNXR97097

966. CDP-diacylglycerol synthetase (n-C16:1), EC 2.7.7.41
   CTP + 1,2-dihexadec-9-enoyl-sn-glycerol 3-phosphate => CDP-1,2-dihexadec-9-enoylglycerol + Diphosphate  (default)
   Genes: I6I73_12305
   MetaNetX MNXR97159

967. CDP-Diacylglycerol pyrophostatase (n-C16:1), EC 3.6.1.26
   CDP-1,2-dihexadec-9-enoylglycerol + H2O => CMP + H+ + 1,2-dihexadec-9-enoyl-sn-glycerol 3-phosphate  (default)
   MetaNetX MNXR96505

968. Phosphatidate transport via ABC system (n-C16:1, periplasm)
   ATP + H2O + 1,2-dihexadec-9-enoyl-sn-glycerol 3-phosphate => ADP + H+ + 1,2-dihexadec-9-enoyl-sn-glycerol 3-phosphate + Phosphate  (default)
   Genes: I6I73_08995 or I6I73_10950
   MetaNetX MNXR102308

969. Phosphatidate phosphatase (periplasmic, n-C16:1)
   H2O + 1,2-dihexadec-9-enoyl-sn-glycerol 3-phosphate => 1,2-Diacyl-sn-glycerol (dihexadec-9-enoyl, n-C16:1) + Phosphate + H+  (default)
   MetaNetX MNXR102353

970. R 3 Hydroxyacid Acyl CoA Synthetase  C120
   3 Hydroxydodecanoic acid + ATP + CoA => (R)-3-Hydroxydodecanoyl-CoA + AMP + Diphosphate  (default)

971. R hydroxy acyl CoA thioesterase  C120
   (R)-3-Hydroxydodecanoyl-CoA + H2O => 3 Hydroxydodecanoic acid + CoA + H+  (default)
   Genes: I6I73_00665

972. R 3 Hydroxyacid Acyl CoA Synthetase  C121
   3 Hydroxydodecanoic 5 en acid + ATP + CoA => (R)-Hydroxydodecanoyl-5-en-CoA + AMP + Diphosphate + H+  (default)

973. R hydroxy acyl CoA thioesterase  C121
   (R)-Hydroxydodecanoyl-5-en-CoA + H2O => 3 Hydroxydodecanoic 5 en acid + CoA  (default)
   Genes: I6I73_00665

974. R 3 Hydroxyacid Acyl CoA Synthetase  C140
   3 Hydroxytetradecanoic acid + ATP + CoA => (R)-3-hydroxytetradecanoyl-coa + AMP + Diphosphate  (default)

975. R hydroxy acyl CoA thioesterase  C140
   (R)-3-hydroxytetradecanoyl-coa + H2O => 3 Hydroxytetradecanoic acid + CoA + H+  (default)
   Genes: I6I73_00665

976. R 3 Hydroxyacid Acyl CoA Synthetase  C160
   3 Hydroxyhexadecanoic acid + ATP + CoA => 3 Hydroxyhexadecanoyl CoA + AMP + Diphosphate  (default)

977. R hydroxy acyl CoA thioesterase  C160
   3 Hydroxyhexadecanoyl CoA + H2O => 3 Hydroxyhexadecanoic acid + CoA + H+  (default)
   Genes: I6I73_00665

978. R 3 Hydroxyacid Acyl CoA Synthetase  C70
   3 hydroxyheptanoic acid + ATP + CoA => 3 Hydroxyheptanoyl CoA + AMP + Diphosphate  (default)

979. 3 hydroxyacyl Coa dehydratase   3R  3 hydroxyheptanoyl CoA
   3 Hydroxyheptanoyl CoA <=> H2O + Hep 2 enoyl CoA  (default)

980. 3 hydroxyacyl CoA dehydratase  3 hydroxyheptanoyl CoA
   H2O + Hep 2 enoyl CoA <=> 3 Hydroxyheptanoyl CoA  (default)
   Genes: I6I73_03365

981. 3 hydroxyacyl CoA dehydrogenase   3 oxoheptaryl CoA
   3 Hydroxyheptanoyl CoA + NAD+ => 3 oxoheptanoyl CoA + H+ + NADH  (default)
   Genes: I6I73_03340

982. 3R  3 Hydroxyacyl CoANADP oxidoreductase
   3 oxoheptanoyl CoA + H+ + NADPH <=> 3 Hydroxyheptanoyl CoA + NADP+  (default)

983. R hydroxy acyl CoA thioesterase  C70
   3 Hydroxyheptanoyl CoA + H2O => 3 hydroxyheptanoic acid + CoA + H+  (default)
   Genes: I6I73_00665

984. R 3 Hydroxyacid Acyl CoA Synthetase  C90
   3 hydroxynonanoic acid + ATP + CoA => 3 Hydroxynonanoyl CoA + AMP + Diphosphate  (default)

985. 3 hydroxyacyl Coa dehydratase   3R  3 hydroxynonanoyl CoA
   3 Hydroxynonanoyl CoA <=> H2O + Nona 2 enoyl CoA  (default)

986. 3 hydroxyacyl CoA dehydratase  3 hydroxynonanoyl CoA
   H2O + Nona 2 enoyl CoA <=> 3 Hydroxynonanoyl CoA  (default)
   Genes: I6I73_03365

987. 3 hydroxyacyl CoA dehydrogenase  3 oxononaryl CoA
   3 Hydroxynonanoyl CoA + NAD+ => 3 Oxononanoyl CoA + H+ + NADH  (default)
   Genes: I6I73_03340

988. 3R  3 Hydroxyacyl CoANADP oxidoreductase
   3 Oxononanoyl CoA + H+ + NADPH <=> 3 Hydroxynonanoyl CoA + NADP+  (default)

989. R hydroxy acyl CoA thioesterase  C90
   3 Hydroxynonanoyl CoA + H2O => 3 hydroxynonanoic acid + CoA + H+  (default)
   Genes: I6I73_00665

990. R 3 Hydroxyacid Acyl CoA Synthetase  Phenyl C100
   3 Hydroxy 10 phenyldecanoic acid + ATP + CoA => 3 Hydroxyphenyldecanoyl CoA + AMP + Diphosphate  (default)

991. 3 hydroxyacyl Coa dehydratase   3R  3 hydroxyphenyldecanoyl CoA
   3 Hydroxyphenyldecanoyl CoA <=> H2O + Phenyl deca 2 enoyl CoA  (default)

992. 3 hydroxyacyl CoA dehydratase  3 hydroxyphenyldecanoyl CoA
   H2O + Phenyl deca 2 enoyl CoA <=> 3 Hydroxyphenyldecanoyl CoA  (default)
   Genes: I6I73_03365

993. 3 hydroxyacyl CoA dehydrogenase  3 oxophenydecanoyl CoA
   3 Hydroxyphenyldecanoyl CoA + NAD+ => 3 Oxophenyldecanoyl CoA + H+ + NADH  (default)

994. R  Hydroxyacyl CoANADP oxidoreductase
   3 Oxophenyldecanoyl CoA + H+ + NADPH <=> 3 Hydroxyphenyldecanoyl CoA + NADP+  (default)

995. R hydroxy phenyl acyl CoA thioesterase  Phenyl C100
   3 Hydroxyphenyldecanoyl CoA + H2O => 3 Hydroxy 10 phenyldecanoic acid + CoA + H+  (default)
   Genes: I6I73_00665

996. R 3 Hydroxyacid Acyl CoA Synthetase  Phenyl C40
   3 Hydroxyphenylbutanoic acid + ATP + CoA => 3 Hydroxyphenylbutanoyl CoA + AMP + Diphosphate  (default)

997. 3 hydroxyacyl Coa dehydratase   3R  3 hydroxyphenylbutanoyl CoA
   3 Hydroxyphenylbutanoyl CoA <=> H2O + 4 Phenyl but 2 enoyl CoA  (default)

998. 3 hydroxyacyl CoA dehydratase  3 hydroxyphenylbutyryl CoA
   H2O + 4 Phenyl but 2 enoyl CoA <=> 3 Hydroxyphenylbutanoyl CoA  (default)
   Genes: I6I73_03365

999. 3 hydroxyacyl CoA dehydrogenase  3 oxophenybutyryl CoA
   3 Hydroxyphenylbutanoyl CoA + NAD+ => 3 Oxophenylbutanoyl CoA + H+ + NADH  (default)

1000. R  Hydroxyacyl CoANADP oxidoreductase
   3 Oxophenylbutanoyl CoA + H+ + NADPH <=> 3 Hydroxyphenylbutanoyl CoA + NADP+  (default)

1001. R hydroxy phenyl acyl CoA thioesterase  Phenyl C40
   3 Hydroxyphenylbutanoyl CoA + H2O => 3 Hydroxyphenylbutanoic acid + CoA + H+  (default)
   Genes: I6I73_00665

1002. R 3 Hydroxyacid Acyl CoA Synthetase  Phenyl C50
   3 Hydroxy 5 phenylpentanoic acic + ATP + CoA => 3 Hydroxyphenylpentanoyl CoA + AMP + Diphosphate  (default)

1003. 3 hydroxyacyl Coa dehydratase   3R  3 hydroxyphenylpentanoyl CoA
   3 Hydroxyphenylpentanoyl CoA <=> H2O + Phenyl pent 2 enoyl CoA  (default)

1004. 3 hydroxyacyl CoA dehydratase  3 hydroxyphenylpentanoyl CoA
   H2O + Phenyl pent 2 enoyl CoA <=> 3 Hydroxyphenylpentanoyl CoA  (default)
   Genes: I6I73_03365

1005. 3 hydroxyacyl CoA dehydrogenase  3 oxophenypentanoyl CoA
   3 Hydroxyphenylpentanoyl CoA + NAD+ => 3 Oxophenylpentanoyl CoA + H+ + NADH  (default)

1006. R  Hydroxyacyl CoANADP oxidoreductase
   3 Oxophenylpentanoyl CoA + H+ + NADPH <=> 3 Hydroxyphenylpentanoyl CoA + NADP+  (default)

1007. R hydroxy phenyl acyl CoA thioesterase  Phenyl C50
   3 Hydroxyphenylpentanoyl CoA + H2O => 3 Hydroxy 5 phenylpentanoic acic + CoA + H+  (default)
   Genes: I6I73_00665

1008. R 3 Hydroxyacid Acyl CoA Synthetase  Phenyl C60
   3 Hydroxy 6 phenylhexanoic acid + ATP + CoA => 3 Hydroxyphenylhexanoyl CoA + AMP + Diphosphate  (default)

1009. 3 hydroxyacyl Coa dehydratase   3R  3 hydroxyphenylhexanoyl CoA
   3 Hydroxyphenylhexanoyl CoA <=> H2O + Phenyl hexa 2 enoyl CoA  (default)

1010. 3 hydroxyacyl CoA dehydratase  3 hydroxyphenylhexanoyl CoA
   H2O + Phenyl hexa 2 enoyl CoA <=> 3 Hydroxyphenylhexanoyl CoA  (default)
   Genes: I6I73_03365

1011. 3 hydroxyacyl CoA dehydrogenase  3 oxophenyhexanoyl CoA
   3 Hydroxyphenylhexanoyl CoA + NAD+ => 3 Oxophenylhexanoyl CoA + H+ + NADH  (default)

1012. R  Hydroxyacyl CoANADP oxidoreductase
   3 Oxophenylhexanoyl CoA + H+ + NADPH <=> 3 Hydroxyphenylhexanoyl CoA + NADP+  (default)

1013. R hydroxy phenyl acyl CoA thioesterase  Phenyl C60
   3 Hydroxyphenylhexanoyl CoA + H2O => 3 Hydroxy 6 phenylhexanoic acid + CoA + H+  (default)
   Genes: I6I73_00665

1014. R 3 Hydroxyacid Acyl CoA Synthetase  Phenyl C70
   3 Hydroxy 7 phenylheptanoic acid + ATP + CoA => 3 Hydroxyphenylheptanoyl CoA + AMP + Diphosphate  (default)

1015. 3 hydroxyacyl Coa dehydratase   3R  3 hydroxyphenylheptanoyl CoA
   3 Hydroxyphenylheptanoyl CoA <=> H2O + Phenyl hepta 2 enoyl CoA  (default)

1016. 3 hydroxyacyl CoA dehydratase  3 hydroxyphenylheptanoyl CoA
   H2O + Phenyl hepta 2 enoyl CoA <=> 3 Hydroxyphenylheptanoyl CoA  (default)
   Genes: I6I73_03365

1017. 3 hydroxyacyl CoA dehydrogenase  3 oxophenyheptanoyl CoA
   3 Hydroxyphenylheptanoyl CoA + NAD+ => 3 Oxophenylheptanoyl CoA + H+ + NADH  (default)

1018. R  Hydroxyacyl CoANADP oxidoreductase
   3 Oxophenylheptanoyl CoA + H+ + NADPH <=> 3 Hydroxyphenylheptanoyl CoA + NADP+  (default)

1019. R hydroxy phenyl acyl CoA thioesterase  Phenyl C70
   3 Hydroxyphenylheptanoyl CoA + H2O => 3 Hydroxy 7 phenylheptanoic acid + CoA + H+  (default)
   Genes: I6I73_00665

1020. R 3 Hydroxyacid Acyl CoA Synthetase  Phenyl C80
   3 Hydroxy 8 phenyloctanoic acid + ATP + CoA => 3 Hydroxyphenyloctanoyl CoA + AMP + Diphosphate  (default)

1021. 3 hydroxyacyl Coa dehydratase   3R  3 hydroxyphenyloctanoyl CoA
   3 Hydroxyphenyloctanoyl CoA <=> H2O + Phenyl octa 2 enoyl CoA  (default)

1022. 3 hydroxyacyl CoA dehydratase  3 hydroxyphenyloctanoyl CoA
   H2O + Phenyl octa 2 enoyl CoA <=> 3 Hydroxyphenyloctanoyl CoA  (default)
   Genes: I6I73_03365

1023. 3 hydroxyacyl CoA dehydrogenase  3 oxophenyoctanoyl CoA
   3 Hydroxyphenyloctanoyl CoA + NAD+ => 3 Oxophenyloctanoyl CoA + H+ + NADH  (default)

1024. R  Hydroxyacyl CoANADP oxidoreductase
   3 Oxophenyloctanoyl CoA + H+ + NADPH <=> 3 Hydroxyphenyloctanoyl CoA + NADP+  (default)

1025. R hydroxy phenyl acyl CoA thioesterase  Phenyl C80
   3 Hydroxyphenyloctanoyl CoA + H2O => 3 Hydroxy 8 phenyloctanoic acid + CoA + H+  (default)
   Genes: I6I73_00665

1026. R 3 Hydroxyacid Acyl CoA Synthetase  Phenyl C90
   3 Hydroxy 9 phenylnonanoic acid + ATP + CoA => 3 Hydroxyphenylnonanoyl CoA + AMP + Diphosphate  (default)

1027. 3 hydroxyacyl Coa dehydratase   3R  3 hydroxyphenylnonanoyl CoA
   3 Hydroxyphenylnonanoyl CoA <=> H2O + Phenyl nona 2 enoyl CoA  (default)

1028. 3 hydroxyacyl CoA dehydratase  3 hydroxyphenylnonanoyl CoA
   H2O + Phenyl nona 2 enoyl CoA <=> 3 Hydroxyphenylnonanoyl CoA  (default)
   Genes: I6I73_03365

1029. 3 hydroxyacyl CoA dehydrogenase  3 oxophenynonanoyl CoA
   3 Hydroxyphenylnonanoyl CoA + NAD+ => 3 Oxophenylnonanoyl CoA + H+ + NADH  (default)

1030. R  Hydroxyacyl CoANADP oxidoreductase
   3 Oxophenylnonanoyl CoA + H+ + NADPH <=> 3 Hydroxyphenylnonanoyl CoA + NADP+  (default)

1031. R hydroxy phenyl acyl CoA thioesterase  Phenyl C90
   3 Hydroxyphenylnonanoyl CoA + H2O => 3 Hydroxy 9 phenylnonanoic acid + CoA + H+  (default)
   Genes: I6I73_00665

1032. R 3 Hydroxyacid Acyl CoA Synthetase  Acetylthio C40
   3 Hydroxy 4 acetylthiobutanoic acid + ATP + CoA => 3 Hydroxy 4 acetylthiobutanyl CoA + AMP + Diphosphate  (default)

1033. R hydroxy acetylthio acyl CoA thioesterase  Acetylthio C40
   3 Hydroxy 4 acetylthiobutanyl CoA + H2O => 3 Hydroxy 4 acetylthiobutanoic acid + CoA + H+  (default)
   Genes: I6I73_00665

1034. R 3 Hydroxyacid Acyl CoA Synthetase  Acetylthio C60
   3 Hydroxy 6acetylthiohexanoic acid + ATP + CoA => 3 Hydroxy 6 acetylthiohexanoyl CoA + AMP + Diphosphate  (default)

1035. R hydroxy acetylthio acyl CoA thioesterase  Acetylthio C60
   3 Hydroxy 6 acetylthiohexanoyl CoA + H2O => 3 Hydroxy 6acetylthiohexanoic acid + CoA + H+  (default)
   Genes: I6I73_00665

1036. L-arabinose transport via ABC system (periplasm), EC 3.6.3.17
   L-Arabinose + ATP + H2O => ADP + L-Arabinose + H+ + Phosphate  (default)
   Genes: I6I73_06055
   MetaNetX MNXR95935

1037. L-arabinose transport via proton antiport (periplasm)
   L-Arabinose (arab__L_c) + H+ (h_p) => L-Arabinose (arab__L_p) + H+ (h_c)  (default)
   Genes: I6I73_04940
   MetaNetX MNXR95937

1038. Arsenate reversible transport via symport (periplasm)
   Arsenate (aso4_p) + H+ (h_p) => Arsenate (aso4_c) + H+ (h_c)  (default)
   MetaNetX MNXR96074

1039. Arsenate transporter via sodium antiport (periplasm)
   Arsenate (aso4_c) + Sodium (na1_p) => Arsenate (aso4_p) + Sodium (na1_c)  (default)
   Genes: I6I73_10685
   MetaNetX MNXR96075

1040. CDP-Diacylglycerol pyrophostatase (n-C14:0), EC 3.6.1.26
   CDP-1,2-ditetradecanoylglycerol + H2O => CMP + 2 H+ + 1,2-ditetradecanoyl-sn-glycerol 3-phosphate  (default)
   MetaNetX MNXR96501

1041. CDP-diacylglycerol synthetase (n-C14:0), EC 2.7.7.41
   CTP + H+ + 1,2-ditetradecanoyl-sn-glycerol 3-phosphate => CDP-1,2-ditetradecanoylglycerol + Diphosphate  (default)
   Genes: I6I73_12305
   MetaNetX MNXR97155

1042. CDP-Diacylglycerol pyrophostatase (n-C16:0), EC 3.6.1.26
   CDP-1,2-dihexadecanoylglycerol + H2O => CMP + 2 H+ + 1,2-dihexadecanoyl-sn-glycerol 3-phosphate  (default)
   MetaNetX MNXR96503

1043. CDP-diacylglycerol synthetase (n-C16:0), EC 2.7.7.41
   CTP + H+ + 1,2-dihexadecanoyl-sn-glycerol 3-phosphate => CDP-1,2-dihexadecanoylglycerol + Diphosphate  (default)
   Genes: I6I73_12180 or I6I73_12305
   MetaNetX MNXR97157

1044. CDP-Diacylglycerol pyrophostatase (C16:0, C19:0)
   Cdp diacylglycerol (C16:0, C19:0) + H2O => CMP + H+ + 1,2-sn-glycerol 3-phosphate  (default)
   MetaNetX MNXR96504

1045. CDP-diacylglycerol synthetase (C16:0, C19:0)
   CTP + 1,2-sn-glycerol 3-phosphate => Cdp diacylglycerol (C16:0, C19:0) + Diphosphate  (default)
   Genes: I6I73_12180
   MetaNetX MNXR97158

1046. CDP-Diacylglycerol pyrophostatase (n-C18:0), EC 3.6.1.26
   CDP-1,2-dioctadecanoylglycerol + H2O => CMP + 2 H+ + 1,2-dioctadecanoyl-sn-glycerol 3-phosphate  (default)
   MetaNetX MNXR96506

1047. CDP-diacylglycerol synthetase (n-C18:0), EC 2.7.7.41
   CTP + H+ + 1,2-dioctadecanoyl-sn-glycerol 3-phosphate => CDP-1,2-dioctadecanoylglycerol + Diphosphate  (default)
   Genes: I6I73_12305
   MetaNetX MNXR97160

1048. CDP-Diacylglycerol pyrophostatase (n-C18:1), EC 3.6.1.26
   CDP-1,2-dioctadec-11-enoylglycerol + H2O => CMP + H+ + 1,2-dioctadec-11-enoyl-sn-glycerol 3-phosphate  (default)
   MetaNetX MNXR96507

1049. CDP-diacylglycerol synthetase (n-C18:1), EC 2.7.7.41
   CTP + 1,2-dioctadec-11-enoyl-sn-glycerol 3-phosphate => CDP-1,2-dioctadec-11-enoylglycerol + Diphosphate  (default)
   Genes: I6I73_12305
   MetaNetX MNXR97161

1050. CDAPPA190
   Cdp diacylglycerol (C19:0, C19:0) + H2O => CMP + 1,2-sn-glycerol 3-phosphate  (default)
   MetaNetX MNXR96508

1051. DASYN190190
   CTP + 1,2-sn-glycerol 3-phosphate => Cdp diacylglycerol (C19:0, C19:0) + Diphosphate + H+  (default)
   Genes: I6I73_12180
   MetaNetX MNXR97167

1052. Choline transport via ABC system
   ATP + Choline + H2O => ADP + Choline + H+ + Phosphate  (default)
   Genes: I6I73_09150 or (I6I73_09150 and I6I73_09155 and I6I73_09160 and I6I73_09165)
   Rhea 38715, 38716; MetaNetX MNXR96691

1053. T00114b
   ATP + Choline + H2O => ADP + Choline + H+ + Phosphate  (default)
   Genes: I6I73_09150 and I6I73_09155 and I6I73_09160 and I6I73_09165

1054. Choline transport via proton symport
   Choline (chol_e) + H+ (h_e) => Choline (chol_c) + H+ (h_c)  (default)
   Genes: I6I73_07145
   Rhea 28843, 28844; MetaNetX MNXR96692

1055. Choline transport via proton antiport (periplasm)
   Choline (chol_c) + H+ (h_p) => Choline (chol_p) + H+ (h_c)  (default)
   Genes: I6I73_06045

1056. Choline transport via ABC system (periplasm)
   ATP + Choline + H2O => ADP + Choline + H+ + Phosphate  (default)
   Genes: I6I73_00480
   Rhea 38715, 38716; MetaNetX MNXR96691

1057. Choline transport via proton symport (periplasm)
   Choline (chol_p) + H+ (h_p) => Choline (chol_c) + H+ (h_c)  (default)
   Genes: I6I73_07145
   Rhea 28843, 28844; MetaNetX MNXR96692

1058. Chromate transport via ABC system (periplasm)
   ATP + Chromate + H2O => ADP + Chromate + H+ + Phosphate  (default)
   Genes: I6I73_08425
   MetaNetX MNXR96912

1059. Chromate transport out via proton antiport (cytoplasm to periplasm)
   Chromate (cro4_c) + H+ (h_p) => Chromate (cro4_p) + H+ (h_c)  (default)
   Genes: I6I73_10400
   MetaNetX MNXR96913

1060. D-arabinose transport via ABC system (periplasm)
   D Arabinose + ATP + H2O => ADP + D Arabinose + H+ + Phosphate  (default)
   Genes: I6I73_06055
   MetaNetX MNXR95934

1061. D-arabinose transport via proton antiport (periplasm)
   D Arabinose (arab__D_c) + H+ (h_p) => D Arabinose (arab__D_p) + H+ (h_c)  (default)
   Genes: I6I73_04940
   MetaNetX MNXR97149

1062. 3-hydroxyacyl-CoA dehydrogenase (3-oxooctadecanoyl-CoA), peroxisomal, EC 1.1.1.35
   3-Oxooctadecanoyl-CoA + H+ + NADH <=> (S)-3-Hydroxyoctadecanoyl-CoA + NAD+  (default)
   Genes: I6I73_08315
   MetaNetX MNXR100549

1063. 3-hydroxyacyl-CoA dehydrogenase (3-oxooctadecanoyl-CoA), EC 1.1.1.35
   (S)-3-Hydroxyoctadecanoyl-CoA + NAD+ => 3-Oxooctadecanoyl-CoA + H+ + NADH  (default)
   Genes: I6I73_03365
   MetaNetX MNXR100549

1064. Mercury (Hg+2) ABC transporter (periplasm)
   ATP + H2O + Mercury charged 2 => ADP + H+ + Mercury charged 2 + Phosphate  (default)
   Genes: I6I73_08115
   MetaNetX MNXR100623

1065. Mercury  Hg2  transport via diffusion  periplasm to cytoplasm
   Mercury charged 2 (hg2_p) => Mercury charged 2 (hg2_c)  (default)

1066. Mercury (Hg+2) transport out via proton antiport (periplasm)
   H+ (h_p) + Mercury charged 2 (hg2_c) => H+ (h_c) + Mercury charged 2 (hg2_p)  (default)
   Genes: I6I73_02970
   MetaNetX MNXR100624

1067. Manganese (Mn+2) transport out via proton antiport (periplasm)
   H+ (h_p) + Manganese (mn2_c) => H+ (h_c) + Manganese (mn2_p)  (default)
   Genes: I6I73_02970
   MetaNetX MNXR101669

1068. Manganese Mn2 transport via ABC system periplasm, EC 3.6.3.35
   ATP + H2O + Manganese => ADP + H+ + Manganese + Phosphate  (default)
   Genes: I6I73_09630 or (I6I73_09630 and I6I73_05965) or (I6I73_01970 and I6I73_01980) or (I6I73_01980 and I6I73_01985)
   Rhea 17365, 17366; MetaNetX MNXR101680

1069. T0034b, EC 3.6.3.35
   ATP + H2O + Manganese => ADP + H+ + Manganese + Phosphate  (default)
   Genes: I6I73_09635 and I6I73_09625

1070. Manganese transport via ABC system, EC 3.6.3.35
   ATP + H2O + Manganese => ADP + H+ + Manganese + Phosphate  (default)
   Genes: I6I73_00970 or I6I73_01980 or I6I73_01985 or (I6I73_01980 and I6I73_05955) or (I6I73_01985 and I6I73_05960)
   Rhea 17365, 17366; MetaNetX MNXR101680

1071. Mn2t
   2 H+ (h_e) + Manganese (mn2_c) => 2 H+ (h_c) + Manganese (mn2_e)  (default)
   Genes: I6I73_02110

1072. Manganese (Mn+2) transport in via proton symport (periplasm)
   H+ (h_p) + Manganese (mn2_p) => H+ (h_c) + Manganese (mn2_c)  (default)
   Genes: I6I73_01980 and I6I73_01985
   Rhea 29007, 29008; MetaNetX MNXR101681

1073. Molybdate transport via ABC system, EC 3.6.3.29
   ATP + H2O + Molybdate => ADP + H+ + Molybdate + Phosphate  (default)
   Genes: I6I73_06135 or (I6I73_02465 and I6I73_02470)
   Rhea 22020, 22021; MetaNetX MNXR101689

1074. T06232b, EC 3.6.3.29
   ATP + H2O + Molybdate => ADP + H+ + Molybdate + Phosphate  (default)
   Genes: I6I73_02465 and I6I73_02470

1075. Staphyloferrin A Mediated Iron Acquisition
   Fe2+ + Staphyloferrin A <=> Iron bound extracellular staphyloferrin A + 2 H+  (default)
   Genes: I6I73_07535 and I6I73_04960

1076. Siderophore Mediated Iron Acquisition: Staphyloferrin B transport via ABC
   ATP + H2O + Iron bound extracellular staphyloferrin A + H+ => ADP + Fe2+ + Phosphate + Staphyloferrin A  (default)
   Genes: I6I73_04960

1077. Siderophore Mediated Iron Acquisition: Staphyloferrin A export
   ATP + H2O + Staphyloferrin A => ADP + H+ + Phosphate + Staphyloferrin A  (default)
   Genes: I6I73_07535 and I6I73_04960

1078. Toluene  transport out via proton antiport  cytosolperiplasm
   H+ (h_p) + Toluene (tol_c) => H+ (h_c) + Toluene (tol_p)  (default)
   Genes: I6I73_09295

1079. Toluene transport via diffusion
   Toluene (tol_p) => Toluene (tol_c)  (default)
   MetaNetX MNXR104917